MNXR193822: reaction in the MetaNetX namespace

Reaction: H2O2 + trimethylarsine = trimethylarsine oxide + H2O
Mass and charge balanced.
Compounds:
- H2O2 (MNXM732620; chebi:16240), H2O2, charge 0, SMILES [H]OO[H]
- trimethylarsine (MNXM88044; chebi:27130), C3H9As, charge 0, SMILES C[As](C)C
- trimethylarsine oxide (MNXM88045; chebi:27131), C3H9AsO, charge 0, SMILES C[As](C)(C)=O
- H2O (WATER; mnx:WATER), H2O, charge 0, SMILES [H]O[H]

The same reaction in each source database:
- MetaCyc RXN-22327: trimethylarsane + hydrogen peroxide => trimethylarsine oxide + H2O
